MNXR200802: ultra-long-chain fatty acid omega-hydroxylase

Reaction: reduced [NADPH--hemoprotein reductase] (MNXM1090405) + an omega-methyl-ultra-long-chain fatty acid (MNXM1133138) + O2 (MNXM735438) = oxidized [NADPH--hemoprotein reductase] (MNXM1090406) + an omega-hydroxy-ultra-long-chain fatty acid (MNXM1133137) + H2O (WATER)
Not balanced or not checked.
Compounds:
- reduced [NADPH--hemoprotein reductase] (MNXM1090405; rheaG:11964)
- an omega-methyl-ultra-long-chain fatty acid (MNXM1133138; chebi:147293), C2H3O2*, charge -1, SMILES C[*]C(=O)[O-]
- O2 (MNXM735438; chebi:15379), O2, charge 0, SMILES O=O
- oxidized [NADPH--hemoprotein reductase] (MNXM1090406; rheaG:11965)
- an omega-hydroxy-ultra-long-chain fatty acid (MNXM1133137; chebi:147288), C2H3O3*, charge -1, SMILES O=C([O-])[*]CO
- H2O (WATER; mnx:WATER), H2O, charge 0, SMILES [H]O[H]
EC numbers: 1.14.14.177 (ultra-long-chain fatty acid omega-hydroxylase)

The same reaction in each source database:
- Rhea 63376: an omega-methyl-ultra-long-chain fatty acid + reduced [NADPH--hemoprotein reductase] + O2 = an omega-hydroxy-ultra-long-chain fatty acid + oxidized [NADPH--hemoprotein reductase] + H2O + H(+)
